Relations of Homo sapiens DNAJC3 in Comparative Toxicogenomics Database, through Pathway Commons
Gene-to-gene relations here were derived automatically, often by joining two papers through a shared chemical. They need not mean that one gene acts on the other.

DNAJC3 changes the state of AKT1 [PMID 31966674].
DNAJC3 controls expression of AKT1 [PMID 31966674]; BAX [PMID 31966674]; BCL2 [PMID 31966674]; DDIT3 [PMID 31966674].
DNAJC3 has its expression controlled by FGF2 [PMID 37664457]; NOG [PMID 27188386]; SIRT1 [PMID 30796460]; TGFB1 [PMID 30165855].
DNAJC3 is affected by 17beta-estradiol [PMID 22574217, 30165855]; 17beta-hydroxy-5alpha-androstan-3-one [PMID 29581250]; 2,2',4,4'-Tetrabromodiphenyl ether [PMID 19095052]; 4-hydroxynon-2-enal [PMID 12419474]; Bisphenol B [PMID 34186270]; Copper [PMID 20971185, 24690739]; Delta(9)-tetrahydrocannabinol [PMID 16597638]; L-BMAA [PMID 29098664]; L-serine [PMID 29098664]; N-methyl-4-phenylpyridinium [PMID 24810058]; Nonidet P-40 [PMID 26552463]; Resveratrol [PMID 23557933]; Vitamin E [PMID 19244175]; acrolein [PMID 32845096]; all-trans-retinoic acid [PMID 16604517, 33167477]; aristolochic acid A [PMID 33212167]; bisphenol A [PMID 31601247]; cadmium dichloride [PMID 15501611, 22110744, 23741332, 30796460]; calcitriol [PMID 16002434, 21592394]; carbaryl [PMID 27829164]; chenodeoxycholic acid [PMID 32152650]; copper(II) oxide [PMID 22077320]; cyclosporin A [PMID 19159671, 20106945, 21632981, 25562108, 27989131, 32152650]; deoxycholic acid [PMID 32152650]; disulfiram [PMID 24690739].
DNAJC3 is affected by dorsomorphin [PMID 27188386]; doxorubicin [PMID 29803840]; genistein [PMID 26865667]; glycochenodeoxycholic acid [PMID 32152650]; glycocholic acid [PMID 32152650]; glycodeoxycholic acid [PMID 32152650]; hydralazine [PMID 17183730]; isotretinoin [PMID 20436886]; ivermectin [PMID 32959892]; lead(0) [PMID 22313790]; methylparaben [PMID 31745603]; motexafin gadolinium [PMID 16357179]; nefazodone [PMID 32152650]; ozone [PMID 32845096]; paraquat [PMID 31966674]; perfluorononanoic acid [PMID 32588087]; perfluorooctane-1-sulfonic acid [PMID 27153767]; quercetin [PMID 21632981]; quinolin-8-ol [PMID 21632981]; sodium arsenite [PMID 28595984, 34032870]; sunitinib [PMID 31533062]; testosterone [PMID 21592394, 33359661]; thapsigargin [PMID 19135031, 29453283]; tunicamycin [PMID 24312631, 29453283]; urethane [PMID 28818685].
DNAJC3 is affected by ursodeoxycholic acid [PMID 24312631]; valproic acid [PMID 17183730, 23179753, 24935251, 25979313, 26272509, 27188386 and 2 more]; zinc acetate [PMID 16357179].
DNAJC3 is in a complex with HSPA5.